a (2R,3S)-leucocyanidin (cpd43966) in ModelSEED biochemistry

formula C15H14O7, charge 0, mass 306.271; SMILES Oc1cc(O)c2c(c1)O[C@H](c1ccc(O)c(O)c1)[C@@H](O)C2O; InChIKey SBZWTSHAFILOTE-NOYMGPGASA-N

Synonyms: a 2,3-trans-leucocyanidin

MetaCyc CPD-23494

Formed in:
- H2O + Cianidanol + Acceptor <=> Donor-H2 + a (2R,3S)-leucocyanidin (rxn57055)
Consumed in:
- Acceptor + a (2R,3S)-leucocyanidin <=> H+ + Taxifolin + Donor-H2 (rxn58807)